Curated chemical-gene interactions, Comparative Toxicogenomics Database
Organism: Homo sapiens

The compound results in decreased expression of protein:
- BCL2, CASP3 (PMID 29458018)

The compound results in decreased phosphorylation of protein:
- MAPK1, MAPK3 (PMID 29458018)

The compound results in decreased expression of mRNA:
- ALK (PMID 29458018)

The compound results in increased expression of protein:
- BAX (PMID 29458018)

Interactions in context:
- the compound results in decreased expression of and results in decreased phosphorylation of AKT1 protein (PMID 29458018)
- the compound results in decreased expression of and results in decreased phosphorylation of ALK protein (PMID 29458018)

Effects on cell and tissue processes:
- the compound results in increased apoptotic process, in Lymphoid Tissue, Cell Line, Tumor (PMID 29458018)
- the compound results in increased apoptotic process, in Lung, Cell Line, Tumor (PMID 29458018)
- the compound results in decreased cell population proliferation, in Lymphoid Tissue, Cell Line, Tumor (PMID 29458018)
- the compound results in decreased cell population proliferation, in Lung, Cell Line, Tumor (PMID 29458018)
- the compound results in increased negative regulation of mitotic cell cycle, in Lymphoid Tissue, Cell Line, Tumor (PMID 29458018)
- the compound results in increased negative regulation of mitotic cell cycle, in Lung, Cell Line, Tumor (PMID 29458018)

Compound: WY-135 (MeSH C000626624)
